# Jun (Jun proto-oncogene, AP-1 transcription factor subunit)

Organism: Mus musculus
Source: TRRUST v2
Content: regulatory links found by sentence-based text mining and checked by hand

Activated targets (54):
- Aldh1a1 (aldehyde dehydrogenase family 1, subfamily A1): PMID 22740640
- Angpt2 (angiopoietin 2): PMID 17287278
- B4galnt1 (beta-1,4-N-acetyl-galactosaminyl transferase 1): PMID 24102378
- Bcl3 (B cell leukemia/lymphoma 3): PMID 10779330
- Cat (catalase): PMID 7929191
- Ccl12 (C-C motif chemokine ligand 12): PMID 18443042
- Ccnd2 (cyclin D2): PMID 16966326
- Cdkn2a (cyclin dependent kinase inhibitor 2A): PMID 15688012
- Col3a1 (collagen, type III, alpha 1): PMID 2760041
- Csf1r (colony stimulating factor 1 receptor): PMID 9988737
- Ctsk (cathepsin K): PMID 17897792
- Cxcl2 (C-X-C motif chemokine ligand 2): PMID 12914794, 14597166, 15666090
- Cyp11a1 (cytochrome P450, family 11, subfamily a, polypeptide 1): PMID 17218410
- Gast (gastrin): PMID 16139800
- Gclc (glutamate-cysteine ligase, catalytic subunit): PMID 9175757
- Gnrh1 (gonadotropin releasing hormone 1): PMID 9795199
- Hmox1 (heme oxygenase 1): PMID 10893216
- Icam1 (intercellular adhesion molecule 1): PMID 11788788
- Ifne (interferon epsilon): PMID 15217985
- Ifng (interferon gamma): PMID 8982782, 12594853, 14734615, 11801649
- Il11 (interleukin 11): PMID 12929935, 20927330
- Il12b (interleukin 12b): PMID 16893987, 19893639
- Il2 (interleukin 2): PMID 8092900, 16168555, 1737937, 2124241
- Il27 (interleukin 27): PMID 21482740
- Il4 (interleukin 4): PMID 12594266, 18768853, 9889198
- Il6 (interleukin 6): PMID 15649404, 18490655, 20351184
- Itga5 (integrin alpha 5 (fibronectin receptor alpha)): PMID 21592318
- Jun (Jun proto-oncogene, AP-1 transcription factor subunit): PMID 9252389, 22001392
- Krt18 (keratin 18): PMID 1696235
- Maf (MAF bZIP transcription factor): PMID 14521912
- Met (met proto-oncogene, receptor tyrosine kinase): PMID 10713700
- Mir23a (microRNA 23a): PMID 23929433
- Mmp7 (matrix metallopeptidase 7): PMID 11158322
- Mmp9 (matrix metallopeptidase 9): PMID 8226872, 10022864, 11114721, 13679081, 14565943, 21940623, 23720741
- Nacc1 (nucleus accumbens associated 1, BEN and BTB (POZ) domain containing): PMID 14521994
- Nefl (neurofilament, light polypeptide): PMID 8180132
- Nfkb1 (nuclear factor of kappa light polypeptide gene enhancer in B cells 1, p105): PMID 8896238, 1740105
- Nr3c1 (nuclear receptor subfamily 3, group C, member 1): PMID 9657066, 9259052
- Odc1 (ornithine decarboxylase, structural 1): PMID 12054494
- Penk (preproenkephalin): PMID 2512642
- Ppp1r3b (protein phosphatase 1, regulatory subunit 3B): PMID 11123319
- Ptgs2 (prostaglandin-endoperoxide synthase 2): PMID 14552705, 10842315, 17996688, 23172667
- Ptpn4 (protein tyrosine phosphatase, non-receptor type 4): PMID 10338504
- Rab18 (RAB18, member RAS oncogene family): PMID 23471881
- Relb (Relb proto-oncogene, NFKB subunit): PMID 17369819, 17446175
- Serpinb5 (serine (or cysteine) peptidase inhibitor, clade B, member 5): PMID 21187389
- Serpine1 (serine (or cysteine) peptidase inhibitor, clade E, member 1): PMID 9125213
- Slc2a1 (solute carrier family 2 (facilitated glucose transporter), member 1): PMID 9407130
- Spi1 (Spi-1 proto-oncogene): PMID 9988737
- Spp1 (secreted phosphoprotein 1): PMID 12200434, 12815619, 19880446
- Srxn1 (sulfiredoxin 1 homolog (S. cerevisiae)): PMID 20826812
- Tbp (TATA box binding protein): PMID 18710943
- Tgfb1 (transforming growth factor, beta 1): PMID 17270292
- Tgm1 (transglutaminase 1, K polypeptide): PMID 15061870

Repressed targets (9):
- Crh (corticotropin releasing hormone): PMID 10517666
- Fos (Fos proto-oncogene, AP-1 transcription factor subunit): PMID 10208434, 1482049, 2124241, 8016110
- Loricrin (loricrin cornified envelope precursor protein): PMID 23341029
- Mmp3 (matrix metallopeptidase 3): PMID 17348021
- Myod1 (myogenic differentiation 1): PMID 19723510, 8120060
- Nfe2l2 (nuclear factor, erythroid derived 2, like 2): PMID 19671797, 19326073
- Sftpb (surfactant associated protein B): PMID 21148742, 10409233
- Tff2 (trefoil factor 2 (spasmolytic protein 1)): PMID 19541923
- Trp53 (transformation related protein 53): PMID 10072388, 22859294, 10348347

Targets reported both ways (3):
- Tpsab1 (tryptase alpha/beta 1): PMID 11157480, 16730810
- Ccnd1 (cyclin D1): PMID 10790372, 16966326, 17477349, 23135283, 12794082, 18567804, 23172667
- Nos2 (nitric oxide synthase 2, inducible): PMID 14565925, 20430007, 15009112, 16274887

Targets, direction not stated (65):
- C1qtnf3 (C1q and tumor necrosis factor related protein 3): PMID 22644487
- Cxcl1 (C-X-C motif chemokine ligand 1): PMID 20671197
- Trp73 (transformation related protein 73): PMID 15302867
- Jdp2 (Jun dimerization protein 2): PMID 12903123
- Aldh3a1 (aldehyde dehydrogenase family 3, subfamily A1): PMID 10591537
- Phex (phosphate regulating endopeptidase homolog, X-linked): PMID 20817730
- Msr1 (macrophage scavenger receptor 1): PMID 9632769
- Smurf1 (SMAD specific E3 ubiquitin protein ligase 1): PMID 24631292
- Prdm1 (PR domain containing 1, with ZNF domain): PMID 19237549
- Il3 (interleukin 3): PMID 8662845
- Hmgcr (3-hydroxy-3-methylglutaryl-Coenzyme A reductase): PMID 19095962
- Tnfsf11 (tumor necrosis factor (ligand) superfamily, member 11): PMID 15312241
- Nectin2 (nectin cell adhesion molecule 2): PMID 16250013
- Cd14 (CD14 antigen): PMID 12482856
- Mmp13 (matrix metallopeptidase 13): PMID 14575638, 9115242
- Slc39a14 (solute carrier family 39 (zinc transporter), member 14): PMID 19179618
- Slc8a1 (solute carrier family 8 (sodium/calcium exchanger), member 1): PMID 19945464
- Plaur (plasminogen activator, urokinase receptor): PMID 7929309
- Defb2 (defensin beta 2): PMID 15494486
- Wee1 (WEE 1 homolog 1 (S. pombe)): PMID 11500387
- Sirt1 (sirtuin 1): PMID 23161884
- Eno2 (enolase 2, gamma neuronal): PMID 15024071
- Plin2 (perilipin 2): PMID 18854426
- Col10a1 (collagen, type X, alpha 1): PMID 19417216
- Bmp2 (bone morphogenetic protein 2): PMID 18495116
- Mmp2 (matrix metallopeptidase 2): PMID 16258061, 16699069, 20353950
- Il23a (interleukin 23, alpha subunit p19): PMID 19592489
- Pdk1 (pyruvate dehydrogenase kinase, isoenzyme 1): PMID 19910471
- Src (src proto-oncogene, non-receptor tyrosine kinase): PMID 15541355
- Ccl5 (C-C motif chemokine ligand 5): PMID 19828633
- Mmp19 (matrix metallopeptidase 19): PMID 11054540
- Socs3 (suppressor of cytokine signaling 3): PMID 17609438, 17947670, 18571793
- Csf2 (colony stimulating factor 2 (granulocyte-macrophage)): PMID 15840658
- Star (steroidogenic acute regulatory protein): PMID 14673133
- Ivl (involucrin): PMID 15025563
- Gnrhr (gonadotropin releasing hormone receptor): PMID 10194763
- Mapk8 (mitogen-activated protein kinase 8): PMID 9746785
- Mmp12 (matrix metallopeptidase 12): PMID 10807873, 18823978
- Aqp5 (aquaporin 5): PMID 20522648
- Ccnd3 (cyclin D3): PMID 8661116
- Tpr (translocated promoter region, nuclear basket protein): PMID 21216290
- Fam89b (family with sequence similarity 89, member B): PMID 12379279
- Dcstamp (dendrocyte expressed seven transmembrane protein): PMID 17402846
- Fgf7 (fibroblast growth factor 7): PMID 15840658
- Cebpd (CCAAT/enhancer binding protein delta): PMID 17273900
- Tnf (tumor necrosis factor): PMID 10754326, 11028563, 11739517, 12509451
- Timp1 (tissue inhibitor of metalloproteinase 1): PMID 15240007, 8195127, 8557686
- Mir18b (microRNA 18b): PMID 23681229
- Cyp19a1 (cytochrome P450, family 19, subfamily a, polypeptide 1): PMID 19605792
- Nck2 (non-catalytic region of tyrosine kinase adaptor protein 2): PMID 11514578
- Pea15a (proliferation and apoptosis adaptor protein 15A): PMID 23105093
- Cxcl15 (C-X-C motif chemokine ligand 15): PMID 12218154, 12600878
- Ctse (cathepsin E): PMID 22134960
- Igk (immunoglobulin kappa chain complex): PMID 7816634
- Il1b (interleukin 1 beta): PMID 17283046
- Esr1 (estrogen receptor 1 (alpha)): PMID 21191649
- Twist1 (twist basic helix-loop-helix transcription factor 1): PMID 12702582
- Ccl2 (C-C motif chemokine ligand 2): PMID 18795166, 23583295, 9042660
- Fosl1 (fos-like antigen 1): PMID 17082637
- Gfap (glial fibrillary acidic protein): PMID 18055541
- Asah1 (N-acylsphingosine amidohydrolase 1): PMID 24091326
- Il24 (interleukin 24): PMID 21357535
- Dmtf1 (cyclin D binding myb like transcription factor 1): PMID 15601844
- Plau (plasminogen activator, urokinase): PMID 15558021, 16510444
- Ngf (nerve growth factor): PMID 2111020
